Inhibition of mitochondrial carrier homolog 2 (MTCH2) suppresses tumor invasion and enhances sensitivity to temozolomide in malignant glioma
Inhibition of mitochondrial carrier homolog 2 (MTCH2) suppresses tumor invasion and enhances sensitivity to temozolomide in malignant glioma. Qiuyun Yuan, et al. Mol Med. 2021;27:7. PMC7842075, F7

Model. A schematic demonstrates that MTCH2 regulates cell invasion/apoptosis of malignant gliomas. Silencing of MTCH2 expression impairs cell migration via F-actin depolymerization, decreases cell invasion via MMP-9 pathway, and represses pro-survival AKT signaling to promote TMZ-induced cell death

Possible Homo sapiens genes, matched automatically to the figure's text: CTRL, MTCH2, MMP9
Possible Mus musculus genes, matched automatically to the figure's text: Ctrl, Mtch2, Mmp9
